MNXR96637: Alkaline ceramidase ceramide 2 endoplasmic reticulum

Reaction: hexacosanoyl-CoA (MNXM1103880) + Phytosphingosine (MNXM1104920) = Ceramide 2 Phytosphingosinen C260 (MNXM2989) + CoA (MNXM727276)
Not balanced or not checked.
Compounds:
- hexacosanoyl-CoA (MNXM1103880; chebi:64868), C47H82N7O17P3S, charge -4, SMILES CCCCCCCCCCCCCCCCCCCCCCCCCC(=O)SCCNC(=O)CCNC(=O)[C@H](O)C(C)(C)COP(=O)([O-])OP(=O)([O-])OC[C@H]1O[C@@H](N2C=NC3=C2N=CN=C3N)[C@H](O)[C@@H]1OP(=O)([O-])[O-]
- Phytosphingosine (MNXM1104920; biggM:psphings)
- Ceramide 2 Phytosphingosinen C260 (MNXM2989; biggM:cer2_26)
- CoA (MNXM727276; chebi:57287), C21H32N7O16P3S, charge -4, SMILES CC(C)(COP(=O)([O-])OP(=O)([O-])OC[C@H]1O[C@@H](N2C=NC3=C2N=CN=C3N)[C@H](O)[C@@H]1OP(=O)([O-])[O-])[C@@H](O)C(=O)NCCC(=O)NCCS

The same reaction in each source database:
- BiGG CERASE226er (Alkaline ceramidase ceramide 2 endoplasmic reticulum): Hexacosanoyl CoA  n C260CoA  C47H82N7O17P3S + Phytosphingosine C18H40NO3 = Ceramide 2  Phytosphingosinen C260  C44H89NO4 + Coenzyme A + H+
- BiGG CERS226 (Ceramide 2 synthase 26C): Coenzyme A + H+ + Ceramide 2  Phytosphingosinen C260  C44H89NO4 = Hexacosanoyl CoA  n C260CoA  C47H82N7O17P3S + Phytosphingosine C18H40NO3
- BiGG CERS226er (Ceramide 2 synthase 26C endoplasmic reticular): Ceramide 2  Phytosphingosinen C260  C44H89NO4 + Coenzyme A + H+ = Hexacosanoyl CoA  n C260CoA  C47H82N7O17P3S + Phytosphingosine C18H40NO3
